A KEGG ortholog group

## Functional classification
  KEGG Orthology (KO) > Brite Hierarchies > Protein families: signaling and cellular processes > Transporters
  Transporters > Other Transporters > Electrochemical potential-driven transporters

Name of this ortholog: allantoin permease
KEGG ortholog K10975
Symbol: allP

## Genes in model organisms
  Escherichia coli K-12 MG1655: ybbW

## Cross-references
  COG: COG1953
  TC: 2.A.39.3.8
